Reaction: an [F-actin]-L-methionine44 (MNXM167003) + H(+) (MNXM1) + O2 (MNXM735438) + NADPH (MNXM738702) = NADP(+) (MNXM5) + L-methionine (R)-S-oxide residue (MNXM731287) + H2O (WATER)
Mass and charge balanced.

The same reaction in each source database:
- MetaCyc: an [F-actin]-L-methionine44 + NADPH + dioxygen + H+ = an [F-actin]-L-methionine44-(R)-S-oxide + NADP+ + H2O

Names: F-actin monooxygenase
EC numbers: 1.14.13.225 (F-actin monooxygenase)
Source identifiers: MetaCyc RXN-17512
MetaNetX MNXR120966
